BANF1: innate immunity interactions
Curated in InnateDB. Organism: Homo sapiens.

ERBB2IP physically interacts with BANF1 (physical interaction). peptide array, PMID 15123239; unspecified method, PMID 15123239